EC 6.2.1.11: biotin-CoA ligase (BRENDA)
Reaction: ATP + biotin + CoA = AMP + diphosphate + biotinyl-CoA
Class: Ligases > Forming carbon-sulfur bonds > Acid-thiol ligases
Synonyms: Synthetase, biotinyl coenzyme A, Biotinyl coenzyme A synthetase, Biotinyl CoA synthetase, Biotinyl-CoA synthetase
BRENDA pathways: octane oxidation
MetaCyc pathways: 6-gingerol analog biosynthesis (engineered); fatty acid salvage; octane oxidation; palmitate biosynthesis II (type II fatty acid synthase)
KEGG pathways: Biotin metabolism

Protein:
- Soil bacterium, Sus scrofa, Mycoplana sp. [Christner 1964, Tanaka 1986, Tanaka 1987a, Tanaka 1987b]
- No. 166; Mycoplana sp., Mycoplana sp. No. 166 [Tanaka 1988, Yamada 1984]

Natural substrates and products:
- ATP + biotin + CoA -> ? (first enzyme involved in biotin degradation); Mycoplana sp. [Tanaka 1986]

Substrates and products:
- ATP + (+/-)-dethiobiotin + CoA -> AMP + diphosphate + dethiobiotinyl-CoA; Mycoplana sp., Mycoplana sp. No. 166 [Tanaka 1988, Tanaka 1986]
- ATP + 5-(2-thienyl)-n-valerate + CoA -> AMP + diphosphate + 5-(2-thienyl)-n-valeryl-CoA; Mycoplana sp., Mycoplana sp. No. 166 [Tanaka 1988]
- ATP + 5-(2-thienyl)-n-valerate + CoA -> AMP + diphosphate + 5-(2-thienyl)-n-valeryl-CoA (19% of the activity relative to biotin); Mycoplana sp. [Tanaka 1986]
- ATP + actithiazic acid + CoA -> AMP + diphosphate + actithiazyl-CoA; Mycoplana sp., Mycoplana sp. No. 166 [Tanaka 1988]
- ATP + actithiazic acid + CoA -> AMP + diphosphate + actithiazyl-CoA (59% of the activity relative to biotin); Mycoplana sp. [Tanaka 1986]
- ATP + alpha-dehydrobiotin + CoA -> AMP + diphosphate + alpha-dehydrobiotinyl-CoA (27% of the activity relative to biotin); Mycoplana sp. [Tanaka 1986]
- ATP + biotin + CoA -> AMP + diphosphate + biotinyl-CoA; Sus scrofa, Soil bacterium, Mycoplana sp., Mycoplana sp. No. 166 [Christner 1964, Yamada 1984, Tanaka 1986, Tanaka 1987a, Tanaka 1987b]
- ATP + biotin + CoA -> AMP + diphosphate + biotinyl-CoA (highly specific for ATP); Mycoplana sp., Mycoplana sp. No. 166 [Tanaka 1988]
- ATP + dethiobiotin + CoA -> AMP + diphosphate + dethiobiotinyl-CoA (26% of the activity relative to biotin); Mycoplana sp., Mycoplana sp. No. 166 [Yamada 1984]
- ATP + dethiobiotin + CoA -> AMP + diphosphate + dethiobiotinyl-CoA (52% of the activity relative to biotin); Mycoplana sp., Mycoplana sp. No. 166 [Tanaka 1988, Tanaka 1986]
- ATP + n-caprylate + CoA -> AMP + diphosphate + n-capryloyl-CoA (19% of the activity relative to biotin); Mycoplana sp. [Tanaka 1986]
- ATP + n-decanoate + CoA -> AMP + diphosphate + n-decanoyl-CoA (14% of the activity relative to biotin); Mycoplana sp. [Tanaka 1986]
- ATP + n-laurate + CoA -> AMP + diphosphate + n-lauroyl-CoA (11% of the activity relative to biotin); Mycoplana sp. [Tanaka 1986]

Metals and ions:
- Mg2+ (required); Mycoplana sp., Sus scrofa [Tanaka 1988, Christner 1964, Yamada 1984, Tanaka 1986]
- Mn2+ (61% of the activation relative to Mg2+); Mycoplana sp. [Tanaka 1988]
- Mn2+ (can replace Mg2+); Mycoplana sp. [Yamada 1984, Tanaka 1986]

Inhibitors (-):
- 1,10-phenanthroline; Mycoplana sp. [Tanaka 1988, Tanaka 1986]
- 2,2'-dipyridyl; Mycoplana sp. [Tanaka 1986]
- Cu2+; Mycoplana sp. [Tanaka 1988, Tanaka 1986]
- EDTA; Mycoplana sp. [Tanaka 1988, Tanaka 1986]
- Fe3+; Mycoplana sp. [Tanaka 1988, Tanaka 1986]
- Hg2+; Mycoplana sp. [Tanaka 1988, Tanaka 1986]
- iodoacetic acid; Mycoplana sp. [Tanaka 1988, Tanaka 1986]
- Ni2+; Mycoplana sp. [Tanaka 1988, Tanaka 1986]
- p-chloromercuribenzoate; Mycoplana sp. [Tanaka 1988, Tanaka 1986]

KM:
- 0.15 mM for CoA; Mycoplana sp. [Tanaka 1988, Tanaka 1986]
- 0.3 mM for (+/-)-dethiobiotin; Mycoplana sp. [Tanaka 1988, Tanaka 1986]
- 0.32 mM for (+)-biotin; Mycoplana sp. [Tanaka 1988, Tanaka 1986]
- 0.43 mM for DL-actithiazic acid; Mycoplana sp. [Tanaka 1988, Tanaka 1986]
- 1.3 mM for 5-(2-thienyl)-n-valerate; Mycoplana sp. [Tanaka 1988]
- 2.8 mM for ATP; Mycoplana sp. [Tanaka 1988, Tanaka 1986]

Specific activity:
- 0.89 µmol/min/mg; Sus scrofa [Christner 1964]

Source tissue:
- liver; Sus scrofa [Christner 1964]

Subunits:
- monomer; Mycoplana sp. [Tanaka 1988]
- monomer (SDS-PAGE); Mycoplana sp. [Tanaka 1986]

Molecular weight:
- 55000-57000 Da; Mycoplana sp. [Tanaka 1988]
- 57000 Da (gel filtration); Mycoplana sp. [Tanaka 1986]

pH optimum:
- 8.5; Mycoplana sp. [Tanaka 1988, Tanaka 1986]

Temperature optimum:
- 35 °C; Mycoplana sp. [Tanaka 1988, Tanaka 1986]

pH stability:
- 6.5-8.5 (25°C, 1 h, stable); Mycoplana sp. [Tanaka 1988, Tanaka 1986]

Thermal stability:
- 25 °C (pH 6.5-8.5, 1 h, stable); Mycoplana sp. [Tanaka 1986]
- 35 °C (20 min, pH 7.4, stable); Mycoplana sp. [Tanaka 1986]
- 35 °C (20 min, stable); Mycoplana sp. [Tanaka 1986]
- 40 °C (20 min, pH 7.4, 54% loss of activity); Mycoplana sp. [Tanaka 1986]
- 45 °C (20 min, pH 7.4, 85% loss of activity); Mycoplana sp. [Tanaka 1986]
- 50 °C (20 min, pH 7.4, 93% loss of activity); Mycoplana sp. [Tanaka 1986]
- 60 °C (20 min, pH 7.4, 96% loss of activity); Mycoplana sp. [Tanaka 1986]

Stability:
- bicarbonate stabilizes during DEAE-cellulose chromatography; Sus scrofa [Christner 1964]

Storage:
- -15°C, enzyme loses almost all of its activity on storage for 2 weeks; Sus scrofa [Christner 1964]

Application:
- analysis (enzymatic assay for biotin); Mycoplana sp. [Tanaka 1987b]
- synthesis (production of alpha-dehydrobiotin, an antibiotic, from biotinyl-CoA with biotinyl-CoA synthetase and acyl-CoA oxidase); Mycoplana sp. [Tanaka 1987a]

References:
[Tanaka 1988] Tanaka, M.; Izumi, Y.; Yamada, H. Microbial metabolism and production of biotin (1988), Vitamins (Kyoto), 62, 305-315.
[Christner 1964] Christner, J.E.; Schlesinger, M.J.; Coon, M.J.; J. Biol. Chem. 239, 3997-4005 (1964) Enzymatic activation of biotin. Biotinyl adenylate formation
[Yamada 1984] Yamada, H.; Osakai, M.; Izumi, Y. Formation of biotinyl-CoA synthetase, the first enzyme involved in microbial biotin degradation (1984), Agric. Biol. Chem., 48, 2039-2045.
[Tanaka 1986] Tanaka, M.; Yamamoto H.; Izumi, Y.; Yamada, H. Purification and properties of biotinyl-CoA synthetase from Mycoplana sp. No. 166 (1986), Arch. Biochem. Biophys., 251, 479-486.
[Tanaka 1987a] Tanaka, M.; Yamamoto, H.; Izumi, Y.; Yamada, H. Enzymatic production of alpha-dehydrobiotin from biotin (1987), J. Biotechnol., 5, 209-220.
[Tanaka 1987b] Tanaka, M.; Izumi, Y.; Yamada, H. Enzymatic assay for biotin using biotinyl-CoA synthetase (1987), Agric. Biol. Chem., 51, 2585-2586.